Glycan: (Gal)4 (GlcNAc)6 (Man)3 (Asn)1
KEGG glycan G11911

Properties:
* Mass: 2354.2 (Asn)
* Composition: (Gal)4 (GlcNAc)6 (Man)3 (Asn)1
